# ABTB3
Organism: Homo sapiens
Identifier: A6QL63
Protein name: Ankyrin repeat- and BTB/POZ domain-containing protein 3

Regulation collected from pathway and interaction resources:
- AR (Androgen receptor) regulates transcription of ABTB3 [HTRIdb; PMID 20610535]

Intercellular roles and location: intracellular, transmembrane